Pathway: L-lysine degradation via saccharopine pathway
Organism: Rickettsia typhi (strain ATCC VR-144 / Wilmington)

Class: Amino-acid degradation

Sub-pathway: glutaryl-CoA from L-lysine
Step 6 of 6: Dihydrolipoyllysine-residue succinyltransferase component of 2-oxoglutarate dehydrogenase complex, gene sucB (RT0170), UniProt Q68XI8, EC 2.3.1.61
  N(6)-[(R)-dihydrolipoyl]-L-lysyl-[protein] + succinyl-CoA = N(6)-[(R)-S(8)-succinyldihydrolipoyl]-L-lysyl-[protein] + CoA [RHEA:15213]
  Cofactors: (R)-lipoate
  Function: E2 component of the 2-oxoglutarate dehydrogenase (OGDH) complex which catalyzes the second step in the conversion of 2-oxoglutarate to succinyl-CoA and CO(2).
